Organisms with evidence: Bacteroides fragilis
Source: MetaCyc
The source copy stores no step order; order and directions below are inferred from shared metabolites.

Reaction steps:
1. N-acetyl-α-neuraminate <=> aceneuramate
   no enzyme is linked to this step in the database
2. aceneuramate => N-acetyl-D-mannosamine + pyruvate (EC 4.1.3.3)
   enzyme: N-acetylneuraminate lyase, gene not recorded
3. N-acetyl-D-mannosamine <=> N-acetyl-D-glucosamine (EC 5.1.3.8)
   enzyme: N-acetyl-D-mannosamine 2-epimerase [Bacteroides fragilis], encoded by nanE (K1GBR8); cofactors: ATP

Genes (1): nanE

The pathway described above is: N-acetylneuraminate and N-acetylmannosamine degradation II

Identifier: PWY-7581
Pathway class: N-Acetylneuraminate and N-Acetylmannosamine Degradation
Expected taxonomic range: Bacteroides
Key reactions: N-acetyl-D-mannosamine 2-epimerase
